Organism: Homo sapiens
Source: UniProt family, family

Members (3):
1. DIRAS1, DIRAS2, DIRAS3

Category: Small GTPase superfamily, Di-Ras